dpm3 (ZFIN:ZDB-GENE-040426-1782)
Organism: Danio rerio
Type: Gene Ontology causal activity model

Annotated activities:
- dpm3 acts causally upstream of or within muscle structure development [PMID 27291147]